Curated chemical-gene interactions, Comparative Toxicogenomics Database
Organism: Gallus gallus

Effects on cell and tissue processes:
- NTN1 protein inhibits the reaction [the compound inhibits the reaction [Acetylcholine inhibits the reaction [Phenylephrine results in increased vasoconstriction]]], in Aorta, Endothelial Cells (PMID 29059224)

Compound: Nitroprusside (MeSH D009599)
